MNXR119550: reaction in the MetaNetX namespace

Reaction: dihydromonacolin L carboxylate (MNXM145633) + H(+) (MNXM1) = dihydromonacolin L (MNXM3587) + H2O (WATER)
Mass and charge balanced.
Compounds:
- dihydromonacolin L carboxylate (MNXM145633; chebi:79031), C19H31O4, charge -1, SMILES C[C@@H]1CC[C@@H]2[C@@H](CC[C@@H](O)C[C@@H](O)CC(=O)[O-])[C@@H](C)C=C[C@H]2C1
- H(+) (MNXM1; mnx:PROTON), H, charge 1, SMILES [H+]
- dihydromonacolin L (MNXM3587; chebi:14158), C19H30O3, charge 0, SMILES C[C@@H]1CC[C@@H]2[C@@H](CC[C@@H]3C[C@@H](O)CC(=O)O3)[C@@H](C)C=C[C@H]2C1
- H2O (WATER; mnx:WATER), H2O, charge 0, SMILES [H]O[H]

The same reaction in each source database:
- MetaCyc RXN-15691: dihydromonacolin L acid + H+ <=> dihydromonacolin L lactone + H2O
- ModelSEED rxn41288: H+ + dihydromonacolin L acid = H2O + Dihydromonacolin L
